Pathway figure: IMAGING BRAIN ACTIVATION: SIMPLE PICTURES OF COMPLEX BIOLOGY
Paper: IMAGING BRAIN ACTIVATION: SIMPLE PICTURES OF COMPLEX BIOLOGY. Gerald A. Dienel, et al. Ann N Y Acad Sci. ;1147:139-170. PMC2693893, F3

Caption: Autoradiographic studies using [1- or 6-14C]glucose demonstrate that most of the label corresponding to the additional glucose consumed in focally-stimulated tissue is not retained in activated structures (see and text). Diffusible and volatile compounds are most likely to be released after generation of pyruvate or lactate by the glycolytic pathway, followed by oxidation in the cell where formed or after its putative shuttling among neurons or astrocytes. If glucose or lactate were rapidly and locally oxidized in a small metabolic compartment that does not quickly equilibrate with the large amino acid pools that would facilitate dilution and trapping of label, then appearance of 14CO2 in the interstitial fluid would be expected to show a temporal profile similar to that of [14C]lactate when extracellular fluid is sampled by microdialysis (see text).
